Curated chemical-gene interactions, Comparative Toxicogenomics Database
Organism: Homo sapiens

Effects on cell and tissue processes:
- the compound analog results in increased positive regulation of cytosolic calcium ion concentration, in Epidermis, Melanocytes, Cells, Cultured (PMID 27226631)
- [the compound binds to Fluorescein-5-isothiocyanate] which results in increased positive regulation of cytosolic calcium ion concentration, in Epidermis, Melanocytes, Cells, Cultured (PMID 27226631)
- [the compound binds to Fluorescein-5-isothiocyanate] which results in increased positive regulation of cytosolic calcium ion concentration, in Embryo, Mammalian, Kidney, Cell Line (PMID 27226631)
- the compound results in increased positive regulation of cytosolic calcium ion concentration, in Epidermis, Melanocytes, Cells, Cultured (PMID 27226631)

Compound: 6-dehydrotestosterone (MeSH C023630)
